The current working hypothesis
Mitochondrial Dynamics in Placenta-Derived Mesenchymal Stem Cells Regulate the Invasion Activity of Trophoblast. Jin Seok, et al. Int J Mol Sci. 2020 Nov;21(22):8599. PMC7696686, Figure 6

Schematic illustration of the current working hypothesis. The gene expression pattern (I) showed that PD-MSCs improve trophoblast invasion via various gene expression. (1) PD-MSCs trigger trophoblast invasion via upregulating HIF1α and activating MMPs and the Rho family signaling pathway. The mitochondrial function (II) indicated that PD-MSCs regulate dynamic mitochondrial function including ATP synthesis, calcium transfer and mitophagy in invaded trophoblast cells. (2) PD-MSCs regulate the mitochondrial function of invasive trophoblasts. Particularly, the mRNA expression of both MCU and IP3R, transporters that move calcium ions though the mitochondria and ER, is upregulated in invasive trophoblasts. Additionally, PD-MSCs increase the mRNA expression of ABCB10, which is involved in ATP production, in invasive trophoblasts. (3) PD-MSCs regulate mitochondrial fragmentation via maintaining the balance between fission and fusion in trophoblasts. (4) PD-MSCs trigger mitochondrial autophagy in trophoblasts via upregulating PINK1 and PARKIN expression. Finally, PD-MSCs promote trophoblast invasion via regulating mitochondrial dynamics, including ATP production and mitochondrial autophagy. PD-MSCs: Placenta-derived mesenchymal stem cells; HIF-1a: Hypoxia inducible factor 1 alpha; MMP: Matrix metalloproteinase; ATP: Adenosine triphosphate; mRNA: messenger RNA; MCU: Mitochondrial calcium uniporter; IP3R: Inositol 1,4,5-trisphosphate; ER: Endoplasmic reticulum; ABCB10: ATP binding cassette subfamily B 10; PINK1: PTEN-induced kinase 1; PARKIN: parkin RBR E3 ubiquitin protein ligase

Text mining of the figure suggests these Homo sapiens genes: OPA1, PINK1, MMP2, RHO, RAC1
